Curated chemical-gene interactions, Comparative Toxicogenomics Database
Organism: Mesocricetus auratus

The compound results in increased expression of mRNA:
- ACAA2, AHCYL2, ALCAM, ANO4, AQP3, ARG2, ATP1B1, BACE2, CAPG, CD24A, CKMT1, CLDN3, CLDN7, CLIC3, CTSB, CXCL14, DHX32, DLX5, DLX6, DSP, E2F8, ECEL1, ELL2, ENC1, ERN1, GADD45A, GJA1, GMDS, GNG12, GNG2, GREB1, HOXC8, IFI27, INHBB, IVNS1ABP, KLF4, KRT13, KRT14, KRT15, KRT18, MAPKAPK3, MFSD2A, OCIAD2, OSTF1, PCDH8, PGP, PGR, PNLIPRP2, PPP2R2C, RBP1, REV3L, RND3, RNF19B, S100A6, SAT1, SDC1, SLC2A1, SLC35A2, SOCS2, STARD10, STX18, TIPARP, TMEM30A, TRP53BP2, VLDLR, ZFAND5, ZFHX3 (PMID 25242112)

The compound results in decreased expression of mRNA:
- ACTA1, ACTG2, ADGRB2, ANP32A, CADM1, CAMTA1, CDH2, CELF2, CRYAB, EBF3, FBLN1, FBN2, FERMT2, FOXP2, GJC1, GPM6A, H2-AB1, HAND2, HOXD10, IRS1, KCNH2, LMCD1, LOXL1, LOXL2, MDK, MEX3B, MFAP2, MFHAS1, NPAS4, NREP, OPCML, PALLD, PCBP4, PTCHD4, RBMS3, RORA, SH3GL3, SLC24A3, SLC4A4, SLC7A10, STRA6, TPPP, VCAN, ZEB2, ZFHX4 (PMID 25242112)
- CALR, ODC1, SEC23B (PMID 15336712)

The compound results in increased expression of protein:
- AR, CABLES1, CDH1, CTNNB1, ERBB2, LTF, NFKB1, RELA, SCGB1A1, TP63 (PMID 16439099)
- GJA1, GJB2, IRF1, KIT, NFE2L2, SP1, STAT5A, TNC (PMID 25242112)
- HLTF (PMID 16762066)

The compound results in decreased expression of protein:
- AR, IRS1, NFKB1, SAFB (PMID 25242112)
- GDPD2 (PMID 8825072)

The compound results in increased activity of protein:
- ODC1, SAT1 (PMID 14695980)

The compound results in increased mutagenesis of gene:
- CYP1A1 (PMID 15003126)

The compound affects the expression of protein:
- PGR (PMID 25242112)

Compound: Diethylstilbestrol (MeSH D004054)
